GNGT1 (Homo sapiens): relations recorded in Comparative Toxicogenomics Database
Gene-to-gene relations here were derived automatically, often by joining two papers through a shared chemical. They need not mean that one gene acts on the other.

GNGT1 has its expression controlled by NOG [PMID 27188386].
GNGT1 is affected by 4,4'-sulfonyldiphenol [PMID 34979203]; Arsenic [PMID 25304211]; CGP 52608 [PMID 28238834]; Mercury [PMID 16823088]; S-(1,2-dichlorovinyl)-L-cysteine [PMID 35811015]; acrylamide [PMID 32763439]; aflatoxin B1 [PMID 27153756]; all-trans-retinoic acid [PMID 23724009]; clothianidin [PMID 31626844]; dorsomorphin [PMID 27188386]; entinostat [PMID 27188386]; iron dichloride [PMID 35984750]; lipopolysaccharide [PMID 35811015]; perfluorononanoic acid [PMID 25812627]; perfluorooctane-1-sulfonic acid [PMID 25812627]; poly(amido amine) [PMID 23806026]; silicon dioxide [PMID 23806026]; trichostatin A [PMID 24935251, 26272509, 27188386]; valproic acid [PMID 17292431, 25979313]; vorinostat [PMID 26272509, 27188386].
GNGT1 is in a complex with GNB1 [PMID 9739091, 25733868]; GNB2 [PMID 25733868]; GNB3 [PMID 25733868]; GNB4 [PMID 25733868]; RORA.